Curated chemical-gene interactions, Comparative Toxicogenomics Database
Organism: Danio rerio

The compound results in increased expression of mRNA:
- aldh1a2, cyp26b1, cyp26c1, dhrs3a (PMID 38237923)

The compound results in decreased expression of mRNA:
- cyp1a, krt97, mybpha (PMID 27264782)
- dhrs3b (PMID 38237923)

The compound analog results in increased activity of protein:
- esr1 (PMID 27541960)

The compound results in increased activity of protein:
- esr1 (PMID 27541960)

The compound analog affects the activity of protein:
- thrb (PMID 27541960)

Effects on cell and tissue processes:
- the compound affects adult locomotory behavior (PMID 38237923)
- the compound affects larval locomotory behavior (PMID 38237923)

Compound: tetrachloroisophthalonitrile (MeSH C005806)
